multiple organisms: enzymatic reactions outside pathways, EC 3.3

Source: MetaCyc

Reactions:
- styrene oxide + H2O => (1S)-1-phenylethane-1,2-diol (EC 3.3.2.9; RXN-18934)
   enzyme: stirene oxide hydrolase [Homo sapiens], encoded by EPHX1 (P07099); located in endoplasmic reticulum membrane, endoplasmic reticulum
- cis-stilbene oxide + H2O => (1R,2R)-1,2-diphenylethane-1,2-diol (EC 3.3.2.9; 3.3.2.9-RXN)
   enzyme: cis-stilbene oxide hydrolase [Homo sapiens], encoded by EPHX1 (P07099); located in endoplasmic reticulum membrane, endoplasmic reticulum
- AZD1979 + H2O => M1 (EC 3.3.2.9; RXN-18936)
   enzyme: AZD1979 hydrolase [Homo sapiens], encoded by EPHX1 (P07099); inhibited by progabide; located in endoplasmic reticulum membrane, endoplasmic reticulum
- benzo[a]pyrene-4,5-oxide + H2O => (4R,5R)-benzo[a]pyrene-trans-4,5-dihydrodiol (EC 3.3.2.9; RXN-18933)
   enzyme: benzo[a]pyrene-4,5-oxide hydrolase [Homo sapiens], encoded by EPHX1 (P07099); located in endoplasmic reticulum membrane, endoplasmic reticulum
